Possible Homo sapiens genes, matched automatically to the figure's text: SYNC, ENAH, CTHRC1, CHORDC1, MGST1, FLNC, ROR2, NET1, NID2, PLK2, ADAMTS12, ANAPC10, FRRS1, CHSY3, TMEM47, FGF2, AIM2, HGF, SMOX, CFH, F3, VEGFA, ADAM19, ATL1, GBP3, PSPH, F2RL1, CPM, GPR143, TOX, PTPN22, SKIL, SYT14, MRAS, KCNMA1, SKAP2, BGN, RUNX2, PRKG1, COL1A1, DCN, POSTN, FOS, EDN1

Caption: DEGs PPI network complex. (A) PPI network of DEGs was generated using the Search Tool for the Retrieval of Interacting Genes/Proteins database. The gradual node color represented the fold change (HKFs vs. HDFs) of DEGs in GSE44270 dataset. The redder the color of the node, the greater the fold change of the gene. Conversely, the greener the color of the node, the smaller the fold change of the gene. The gradient color line represented the degree of connection between each node (the green line represented the closest connection, the red line represented the most distant connection) The gradual node volume represented the P-value of each node, and the larger the P-value, the larger the volume of the node. (B) The hub genes (network-centric genes; including PRKG1, FGF2, Runx2, IL6, HAS2, BGN, CDK2, VEGFA, CFH, THBS1, CXCL8, EGR1, SNAI1, FOS, EDN1, MMP2, POSTN, DCN, and COL1A1) from the PPI network were identified and visualized using the plug-in MCODE in Cytoscape. The different colors represented different degree value and the redder the color, the greater the degree value of the node. DEGs, differentially expressed genes; PPI, protein-protein interaction; HKFs, primary human keloid fibroblasts; HDFs, human dermal fibroblasts; PRKG1, protein kinase cGMP-dependent 1; FGF2, fibroblast growth factor 2; Runx2, RUNX family transcription factor 2; IL6, interleukin 6; HAS2, hyaluronan synthase 2; BGN, biglycan; CDK2, cyclin dependent kinase 2; VEGFA, vascular endothelial growth factor A; CFH, complement factor H; THBS1, thrombospondin 1; CXCL8, C-X-C motif chemokine ligand 8; EGR1, early growth response 1; SNAI1, snail family transcriptional repressor 1; FOS, Fos proto-oncogene, AP-1 transcription factor subuni; EDN1, endothelin 1; MMP2, matrix metallopeptidase 2; POSTN, periostin; DCN, decorin; COL1A1, collagen type I α 1 chain.
Paper: Treatment of keloids through Runx2 siRNA-induced inhibition of the PI3K/AKT signaling pathway. Wenchang Lv, et al. Mol Med Rep. 2021 Jan;23(1):55. PMC7706002, F2
Pathway figure: DEGs PPI network complex
